prostaglandin K2 (cpd48044) in ModelSEED biochemistry

formula C20H28O5, charge -2, mass 349.446; SMILES CCCCC[C@H](O)/C=C/[C@H]1C(=O)[CH-]C(=O)[C@@H]1C/C=C\CCCC(=O)[O-]; InChIKey LILIZXFYAOOVEA-DJUJBXLVSA-M

Synonyms: 9,11-dioxo-15S-hydroxy-5Z,13E-prostadienoate; PGK2

MetaCyc CPD-24731

Formed in:
- NADP + Dinoprostone <=> NADPH + 2 H+ + prostaglandin K2 (rxn58689)
Consumed in:
- NADPH + 2 H+ + prostaglandin K2 => NADP + Prostaglandin D2 (rxn60727)